# 4-Oxocyclohex-2-ene-1-carboxylate <=> 4-Oxocyclohex-2,5-dienecarboxylate
KEGG reaction R13325

## Equation
4-Oxocyclohex-2-ene-1-carboxylate <=> 4-Oxocyclohex-2,5-dienecarboxylate

## Compounds
* 4-Oxocyclohex-2-ene-1-carboxylate (C22887, C7H8O3)
* 4-Oxocyclohex-2,5-dienecarboxylate (C22920, C7H6O3)

## Substrate-product pairs
* 4-Oxocyclohex-2-ene-1-carboxylate / 4-Oxocyclohex-2,5-dienecarboxylate (RC00921)

## Pathways
* Benzoate degradation (map00362)
* Microbial metabolism in diverse environments (map01120)

## Orthologs
* 4-oxocyclohex-2-ene-1-carboxylate desaturase (chcC2, K27674)

## Comment
* 4-oxocyclohex-2-ene-1-carboxylate desaturase
* unclear reaction

## References
* Yamamoto T et al. Identification and characterization of a chc gene cluster responsible for the aromatization pathway of cyclohexanecarboxylate degradation in Sinomonas cyclohexanicum ATCC 51369. J Biosci Bioeng 132:621-629 (2021) PMID:34583900
